Reaction: decanoyl-[acp]:NADP+ trans-2-oxidoreductase
KEGG reaction R04962

Equation
Decanoyl-[acp] + NADP+ <=> trans-Dec-2-enoyl-[acp] + NADPH + H+

Compounds
- NADPH (C00005, C21H30N7O17P3)
- NADP+ (C00006, C21H29N7O17P3)
- H+ (C00080, H)
- trans-Dec-2-enoyl-[acp] (C05754, C10H17OSR)
- Decanoyl-[acp] (C05755, C10H19OSR)

Substrate-product pairs
- NADPH / NADP+ (RC00001)
- trans-Dec-2-enoyl-[acp] / Decanoyl-[acp] (RC00052)

Pathways
- Fatty acid biosynthesis (map00061)
- Metabolic pathways (map01100)
- Fatty acid metabolism (map01212)

Modules
- Fatty acid biosynthesis, elongation (M00083)

Enzymes
- enoyl-[acyl-carrier-protein] reductase (NADPH, Si-specific) (EC 1.3.1.10)
- enoyl-[acyl-carrier-protein] reductase (NADPH) (EC 1.3.1.104)
- enoyl-[acyl-carrier-protein] reductase (NADPH, Re-specific) (EC 1.3.1.39)
- fatty-acid synthase system (EC 2.3.1.85)
- fatty-acyl-CoA synthase system (EC 2.3.1.86)
- (EC 1.3.1.-)

Orthologs
- enoyl-[acyl-carrier protein] reductase I (fabI, K00208): Arabidopsis MOD1; E. coli fabI
- fatty acid synthase, animal type (FASN, K00665): human FASN
- fatty acid synthase subunit beta, fungi type (FAS1, K00668): budding yeast FAS1
- mitochondrial enoyl-[acyl-carrier protein] reductase / trans-2-enoyl-CoA reductase (MECR, NRBF1, K07512): human MECR; budding yeast ETR1; Arabidopsis AT3G45770
- enoyl-[acyl-carrier protein] reductase III (fabL, K10780)
